Organism: Homo sapiens
Source: CollecTRI2
Regulator class: other regulator or complex
Content: signed links from curated resources and from text mining of abstracts (ExTRI2); counts in brackets are statements of an increase or a decrease

Repressed targets (1):
- SCARB1 (scavenger receptor class B member 1): GOA; PMID 11240025

Regulator: MSR1 (macrophage scavenger receptor 1)
